Caption: Rate-limiting enzyme, serine palmitoyltransferase (SPT), condenses serine and palmitoyl-CoA to 3-ketosphinganine, which is subsequently reduced to sphinganine. Dihydroceramide synthases 1-6 (CerS 1-6), each utilizing a preferred subset of fatty acid-derived acyl-CoAs, add a fatty acyl chain (green) to sphinganine to produce dihydroceramides. Dihydroceramide desaturase (DES1) converts dihydroceramides to ceramides by introduction of a 4,5-trans double bond into the sphinganine backbone of dihydroceramide. 4-HPR stimulates both SPT and CerS in certain cancer cell lines. Both 4-HPR and GT-11, a synthetic ceramide derivative, inhibit DES1. Asterisks (*) indicate variable carbon length and saturation.
Paper: C22:0- and C24:0-dihydroceramides Confer Mixed Cytotoxicity in T-Cell Acute Lymphoblastic Leukemia Cell Lines. Michael W. Holliday Jr., et al. PLoS One. 2013;8(9):e74768. PMC3767634, Figure 1
Pathway figure: C22:0- and C24:0-dihydroceramides Confer Mixed Cytotoxicity in T-Cell Acute Lymphoblastic Leukemia Cell Lines
